# NAD(P) transhydrogenase
KEGG ortholog K00322
Symbol: sthA, udhA
EC: 1.6.1.1

Reactions catalysed:
- NADPH + NAD+ <=> NADP+ + NADH (R00112)

Pathways:
- Nicotinate and nicotinamide metabolism (map00760)
- Metabolic pathways (map01100)

Functional classification:
- Enzymes > 1. Oxidoreductases > 1.6  Acting on NADH or NADPH > 1.6.1  With NAD+ or NADP+ as acceptor > 1.6.1.1  NAD(P)+ transhydrogenase (Si-specific)

Genes in model organisms:
- Escherichia coli K-12 MG1655: sthA
- Mycobacterium tuberculosis H37Rv: sthA
- Pseudomonas aeruginosa PAO1: sth

Cross-references:
- COG: COG1249
- GO: 0003957

References:
- Boonstra B et al. The udhA gene of Escherichia coli encodes a soluble pyridine nucleotide transhydrogenase. J Bacteriol 181:1030-4 (1999) PMID:9922271
